TTP-AGO2 complex

Organism: Homo sapiens

Subunits
Protein argonaute-2 (AGO2, UniProt Q9UKV8), EC 3.1.26.n2. Required for RNA-mediated gene silencing (RNAi) by the RNA-induced silencing complex (RISC). The 'minimal RISC' appears to include AGO2 bound to a short guide RNA such as a microRNA (miRNA) or short interfering RNA (siRNA). These guide RNAs direct RISC to complementary mRNAs that are targets for RISC-mediated gene silencing. The precise mechanism of gene silencing depends on the degree of complementarity between the miRNA or siRNA and its target. Binding of RISC to a perfectly complementary mRNA generally results in silencing due to endonucleolytic cleavage of the mRNA specifically by AGO2. Binding of RISC to a partially complementary mRNA results in silencing through inhibition of translation, and this is independent of endonuclease activity. May inhibit translation initiation by binding to the 7-methylguanosine cap, thereby preventing the recruitment of the translation initiation factor eIF4-E. May also inhibit translation initiation via interaction with EIF6, which itself binds to the 60S ribosomal subunit and prevents its association with the 40S ribosomal subunit. The inhibition of translational initiation leads to the accumulation of the affected mRNA in cytoplasmic processing bodies (P-bodies), where mRNA degradation may subsequently occur. In some cases RISC-mediated translational repression is also observed for miRNAs that perfectly match the 3' untranslated region (3'-UTR). Can also up-regulate the translation of specific mRNAs under certain growth conditions. Binds to the AU element of the 3'-UTR of the TNF (TNF-alpha) mRNA and up-regulates translation under conditions of serum starvation. Also required for transcriptional gene silencing (TGS), in which short RNAs known as antigene RNAs or agRNAs direct the transcriptional repression of complementary promoter regions.
Tristetraprolin (ZFP36, UniProt P26651). mRNA-binding protein involved in post-transcriptional regulation of AU-rich element (ARE)-containing mRNAs. Acts by specifically binding ARE-containing mRNAs and promoting their degradation. Recruits deadenylase CNOT7 (and probably the CCR4-NOT complex) via association with CNOT1. Plays a key role in the post-transcriptional regulation of tumor necrosis factor (TNF). Plays a key role in the post-transcriptional regulation of tumor necrosis factor (TNF).